EDE1 (SGD:S000000143)
Organism: Saccharomyces cerevisiae S288C
Type: Gene Ontology causal activity model

Annotated activities:
- EDE1 acts in regulation of protein localization (input HRR25) [PMID 25625208]
- EDE1 acts in endocytosis [PMID 10954428]
- EDE1 acts in actin cortical patch organization [PMID 25366307]
- EDE1 acts in positive regulation of cytokinesis [PMID 25371407]
- EDE1 acts in endoplasmic reticulum unfolded protein response [PMID 16582425]
- EDE1 has ubiquitin binding [PMID 16563434]
Other statements:
- EDE1 (located in actin cortical patch) [PMID 25366307]
- EDE1 (located in cellular bud neck) [PMID 26928762]
- EDE1 (located in cellular bud tip) [PMID 11452010]
- EDE1 (located in cytoplasm) [PMID 25366307]
- EDE1 (located in mating projection tip) [PMID 19053807]